MNXR151624: 4 hydroxyphenylacetate 3 monooxygenase FADH2

Reaction: FADH2 (MNXM1105762) + 2 H(+) (MNXM1) + 4-hydroxyphenylacetate (MNXM735208) + O2 (MNXM735438) = FAD (MNXM1364149) + 3,4-dihydroxyphenylacetate (MNXM645) + H2O (WATER)
Mass and charge balanced.
Compounds:
- FADH2 (MNXM1105762; chebi:58307), C27H33N9O15P2, charge -2, SMILES CC1=CC2=C(C=C1C)N(C[C@H](O)[C@H](O)[C@H](O)COP(=O)([O-])OP(=O)([O-])OC[C@H]1O[C@@H](N3C=NC4=C3N=CN=C4N)[C@H](O)[C@@H]1O)C1=C(N2)C(=O)NC(=O)N1
- H(+) (MNXM1; mnx:PROTON), H, charge 1, SMILES [H+]
- 4-hydroxyphenylacetate (MNXM735208; chebi:48999), C8H7O3, charge -1, SMILES O=C([O-])CC1=CC=C(O)C=C1
- O2 (MNXM735438; chebi:15379), O2, charge 0, SMILES O=O
- FAD (MNXM1364149; chebi:57692), C27H33N9O15P2, charge 0, SMILES CC1=CC2=C(C=C1C)N(C[C@H](O)[C@H](O)[C@H](O)COP(=O)(O)OP(=O)(O)OC[C@H]1O[C@@H](N3C=NC4=C3N=CN=C4N)[C@H](O)[C@@H]1O)C1=NC(=O)NC(=O)C1=N2
- 3,4-dihydroxyphenylacetate (MNXM645; chebi:17612), C8H7O4, charge -1, SMILES O=C([O-])CC1=CC=C(O)C(O)=C1
- H2O (WATER; mnx:WATER), H2O, charge 0, SMILES [H]O[H]
EC numbers: 1.14.14.9 (4-hydroxyphenylacetate 3-monooxygenase)

The same reaction in each source database:
- BiGG 4HOXPACMOF (4 hydroxyphenylacetate 3 monooxygenase FADH2): Flavin adenine dinucleotide oxidized + H2O H2O + 3-4-Dihydroxyphenylacetate = Flavin adenine dinucleotide reduced + O2 O2 + 4-Hydroxyphenylacetate
- BiGG 4HOXPACMOF_1 (4 hydroxyphenylacetate 3 monooxygenase FADH2): Flavin adenine dinucleotide oxidized + H2O H2O + 3-4-Dihydroxyphenylacetate = Flavin adenine dinucleotide reduced + O2 O2 + 4 Hydroxyphenylacetic acid C8H8O3
- MetaCyc RXN-8505: (4-hydroxyphenyl)acetate + dioxygen + FADH2 => H+ + (3,4-dihydroxyphenyl)acetate + H2O + FAD
- Rhea 30595: 4-hydroxyphenylacetate + FADH2 + O2 = 3,4-dihydroxyphenylacetate + FAD + H2O + H(+)
- ModelSEED rxn24966 (4 HPA 3-hydroxylase; 4-hydroxyphenylacetate 3-monooxygenase; 4-hydroxyphenylacetate,FAD:oxygen oxidoreductase (3-hydroxylating); 4-hydroxyphenylacetic acid-3-hydroxylase; HpaB; RXN-8505.c; p-hydroxyphenylacetate 3-hydroxylase; p-hydroxyphenylacetate 3-hydroxylase (FAD); p-hydroxyphenylacetate hydroxylase (FAD)): O2 + 4-Hydroxyphenylacetate + FADH2 = H2O + FAD + Homoprotocatechuate
